Pathway figure: Metabolic pathway of clopidogrel (in)activation, considering the configuration required for the covalent inhibition of the P2Y12-receptor
Paper: Recent Advances in Covalent Drug Discovery. Daniel Schaefer, et al. Pharmaceuticals (Basel). 2023 May;16(5). PMC10220821, F7
Text mining of the figure suggests these Homo sapiens genes: WDTC1, CES1, HSR, GFER, GJA1, SGSH, PANK2

Caption: The metabolic pathway of clopidogrel (in)activation, considering the configuration required for the covalent inhibition of the P2Y12-receptor. CES1 (carboxylesterase 1) catalyzes the hydrolysis of 7(S)-clopidogrel into clopidogrel carboxylic acid, which is inactive. Cytochromes P450 (CYP450) are oxidoreductases and enable the oxidation of 7(S)-clopidogrel in the first step. CYP1A2, CYP2B6, CYP2C9, CYP2C19, and CYP3A4/5 are implicated as cytochrome P450 enzymes involved in the metabolism of clopidogrel. The warhead is highlighted in blue.
